SLC3A2
Organism: Homo sapiens
Identifier: P08195
Protein name: Amino acid transporter heavy chain SLC3A2

Regulation collected from pathway and interaction resources:
1. CSNK2A1 (Casein kinase II subunit alpha) acts on SLC3A2 [PhosphoSite, iPTMnet; PMID 19065266]
2. GPR37 (Prosaposin receptor GPR37) acts on SLC3A2 [Cellinker; PMID 28298427]
3. MARCHF8 (E3 ubiquitin-protein ligase MARCHF8) inhibits SLC3A2 [SIGNOR; PMID 21757542]
4. MYC (Myc proto-oncogene protein) activates SLC3A2 [SPIKE; PMID 17093053]
5. Signalling regulators without a cited paper, each activates SLC3A2: NFATC2 [Wang]
6. E2F4 (Transcription factor E2F4) regulates transcription of SLC3A2 [ENCODE-proximal, HTRIdb, ReMap, RegNetwork, TRED, DoRothEA confidence B; PMID 17531812]
7. FOXP3 (Forkhead box protein P3) regulates transcription of SLC3A2 [HTRIdb; PMID 20554955]
8. SP1 (Transcription factor Sp1) induces transcription of SLC3A2 [ExTRI, GEREDB, ReMap, TRRUST, DoRothEA confidence B; PMID 17023546]
9. Transcription factors without a cited paper, each regulates transcription of SLC3A2: E2F1 [ENCODE-proximal, ReMap, RegNetwork, TRED, DoRothEA confidence B]
10. Phosphorylation at Ser406 by CSNK2A1 [PhosphoSite]
11. Phosphorylation at Ser407 by CSNK2A1 [PhosphoSite]
12. Phosphorylation at Ser408 by CSNK2A1 [PhosphoSite]
13. Phosphorylation at Ser409 by CSNK2A1 [PhosphoSite]
14. Phosphorylation at Ser410 by CSNK2A1 [PhosphoSite]
15. Phosphorylation at Ser411 by CSNK2A1 [PhosphoSite]
16. Phosphorylation at Ser527 by CSNK2A1 [PhosphoSite]
17. Phosphorylation at Ser528 by CSNK2A1 [PhosphoSite]
18. Phosphorylation at Ser531 by CSNK2A1 [PhosphoSite]
19. Phosphorylation at Ser532 by CSNK2A1 [PhosphoSite]
20. Binding partners, no direction known: EGFR [HINT, HPRD, InnateDB, SPIKE; PMID 15657067, 16799092, 17145710]; ICAM1 [HPRD, InnateDB; PMID 12716892]; ITGB1 [Adhesome, HPRD, InnateDB, SPIKE; PMID 10671548, 11507094, 12181350, 16189514]; SLC7A10 [HINT, HPRD; PMID 38582862, 38589439, 15458438]; SLC7A11 [BioGRID, HINT, HPRD, HuRI, KEGG, SPIKE; PMID 34709416, 33016372, 34880232, 35352032, 11406111, 12235164, 16189514]; SLC7A5 [BioGRID, HINT, HPRD, IntAct, KEGG; PMID 9829974, 30867591, 31160781, 33758168, 35271311, 11311135]; SLC7A8 [HINT, HPRD, HuRI; PMID 33298890, 33961781, 34848541, 36310334, 11311135]; TLCD3A [HPRD, Lit-BM-17; PMID 12270127]

Intercellular roles and location: adhesion, cell adhesion, cell surface, extracellular, intracellular, plasma membrane, plasma membrane transmembrane, receptor, transmembrane, transmembrane predicted, transporter